Pathway figure: Ingenuity pathways analysis summary
Paper: Analysis of the swine tracheobronchial lymph node transcriptomic response to infection with a Chinese highly pathogenic strain of porcine reproductive and respiratory syndrome virus. Laura C Miller, et al. BMC Vet Res. 2012;8:208-208. PMC3514351, F1
Automatic matches of the figure's words to Homo sapiens gene names (unchecked): EOMES, CPE, PRF1, PCSK2, HYOU1, PENK, LAG3, LIPE, CP, ERP29

Caption: Ingenuity pathways analysis summary. To investigate possible interactions of differently regulated genes, datasets representing 568 genes with altered expression profile obtained from the RNAseq data for HP-PRRSV rJXwn06 were imported into the Ingenuity Pathway Analysis Tool and the following data is illustrated: The network representation of the most highly rated network (Gene Expression, Cell Death, Lipid Metabolism). The genes that are shaded were determined to be significant from the statistical analysis. The genes shaded red are up-regulated and those that are green are down-regulated. The intensity of the shading shows to what degree each gene was up or down-regulated. A solid line represents a direct interaction between the two gene products and a dotted line means there is an indirect interaction. Genes associated with Cell Death are circled with orange color.
